Sphingolipid pathway (C24:1 N-acyl substituent) (Sphpathway241_2)
============================================================

LIPID MAPS Pathway Editor map (mouse macrophage lipidomics).

Serine + Palmitoyl-CoA => 3-keto-sphinganine; enzyme: Sptlc1/Sptlc2
3-keto-sphinganine => Sphinganine + (unlabelled junction in the map); enzyme: Fvt1
Sphinganine => Sphinganine-P; enzyme: Sphk1/Sphk2
Sphinganine-P => hexadecanal + Ethanolamine-P; enzyme: Sgpl1
C24:1DH Cer => DH Ceramide-P; enzyme: Cerk
C24:1DH Cer => C24:1DH Sphingomyelin; enzyme: Tmem23
C24:1DH Cer => C24:1DH GlcCer; enzyme: Ugcg
C24:1DH Cer => DH Gal Ceramide; enzyme: Ugt8a
C24:1DH Cer => C24:1 Cer; enzyme: Degs1/Degs2
Ceramide => C24:1 CerP; enzyme: Cerk
C24:1 Cer => Gal Ceramide; enzyme: Ugt8a, Ugt8a
C24:1 Cer => C24:1 GlcCer; enzyme: Ugcg
C24:1DH Sphingomyelin => C24:1DH Cer; enzyme: Smpd1
C24:1 Sphingomyelin => C24:1 Cer; enzyme: Smpd1
C24:1 Cer => Sphingosine; enzyme: Asah1
Sphingosine-P => hexadecanal + Ethanolamine-P; enzyme: Sgpl1
Sphingosine => Sphingosine-P; enzyme: Sphk1/Sphk2
Sphingosine-P => Sphingosine; enzyme: Ppap2a/Ppap2b/Ppap2c
(unlabelled junction in the map) => C24:1DH Cer; enzyme: Lass2
(unlabelled junction in the map) => (unlabelled junction in the map)
C24:1 Cer => C24:1 Sphingomyelin; enzyme: Tmem23